Regulator: PAX1 (paired box 1)
Species: Homo sapiens
Database: CollecTRI2
Regulator class: DNA-binding transcription factor
Content: signed links from curated resources and from text mining of abstracts (ExTRI2); counts in brackets are statements of an increase or a decrease

Activated targets (14):
- IL17A (interleukin 17A): ExTRI2 (2 up, 0 down); PMID 28092402
- IL6 (interleukin 6): ExTRI2; PMID 28419472
- IL7 (interleukin 7): ExTRI2; PMID 12241558
- IRF1 (interferon regulatory factor 1): ExTRI2; PMID 17448568
- KITLG (KIT ligand): ExTRI2; PMID 12241558
- LY75 (lymphocyte antigen 75): ExTRI2; PMID 27041637
- NKX2-2 (NK2 homeobox 2): ExTRI2; PMID 14504237
- NKX3-2 (NK3 homeobox 2): ExTRI2 (5 up, 0 down); PMID 12490554, 14504237, 23851939, 15024065
- PDGFRA (platelet derived growth factor receptor alpha): ExTRI2, TRRUST, TFactS, GEREDB, DoRothEA_A (2 up, 0 down); PMID 9826722, 11175793
- RAE1 (ribonucleic acid export 1): ExTRI2; PMID 17626270
- TIGIT (T cell immunoreceptor with Ig and ITIM domains): ExTRI2; PMID 30644386
- TLR2 (toll like receptor 2): ExTRI2; PMID 28419472
- TLR4 (toll like receptor 4): ExTRI2; PMID 28419472
- TNF (tumor necrosis factor): ExTRI2 (2 up, 0 down); PMID 36323381, 28419472

Repressed targets (5):
- ACAN (aggrecan): ExTRI2; PMID 30872687
- FOXN1 (forkhead box N1): ExTRI2; PMID 11476574
- GCM2 (GCM transcription factor 2): ExTRI2 (1 up, 1 down); PMID 11476574
- KLHL14 (kelch like family member 14): ExTRI2; PMID 30086079
- LAMP1 (lysosome associated membrane protein 1): ExTRI2; PMID 31570772

Targets with no sign in the literature, given a positive sign by the database's default rules (8):
- BMP2 (bone morphogenetic protein 2): ExTRI2; PMID 1358810
- CHGB (chromogranin B): ExTRI2; PMID 1358810
- HOXC6 (homeobox C6): ExTRI2; PMID 1684715
- PRNP (prion protein (Kanno blood group)): ExTRI2; PMID 1358810
- PTPA (protein phosphatase 2 phosphatase activator): ExTRI2; PMID 1358810
- TGFB3 (transforming growth factor beta 3): GEREDB; PMID 16781676
- UGT1A8 (UDP glucuronosyltransferase family 1 member A8): ExTRI2; PMID 8344926
- VHL (von Hippel-Lindau tumor suppressor): TFactS
